References for The β-Amyloid Cleaving Enzyme (BACE1) Family (TC 8.A.32)
============================================================

Bittner, H.J., R. Guixà-González, and P.W. Hildebrand. (2018). Structural basis for the interaction of the β-secretase with copper. Biochim. Biophys. Acta. 1860: 1105-1113. [Epub: Ahead of Print]
Hassan, M.I., A. Toor, and F. Ahmad. (2010). Progastriscin: structure, function, and its role in tumor progression. J Mol. Cell Biol. 2: 118-127.
He, F., J. Yu, J. Yang, S. Wang, A. Zhuang, H. Shi, X. Gu, X. Xu, P. Chai, and R. Jia. (2021). mA RNA hypermethylation-induced BACE2 boosts intracellular calcium release and accelerates tumorigenesis of ocular melanoma. Mol Ther. [Epub: Ahead of Print]
Hessler, S., F. Zheng, S. Hartmann, A. Rittger, S. Lehnert, M. Völkel, M. Nissen, E. Edelmann, P. Saftig, M. Schwake, T. Huth, and C. Alzheimer. (2015). β-Secretase BACE1 Regulates Hippocampal and Reconstituted M-Currents in a β-Subunit-Like Fashion. J. Neurosci. 35: 3298-3311.
Kim, D.Y., B.W. Carey, H. Wang, L.A. Ingano, A.M. Binshtok, M.H. Wertz, W.H. Pettingell, P. He, V.M. Lee, C.J. Woolf, and D.M. Kovacs. (2007). BACE1 regulates voltage-gated sodium channels and neuronal activity. Nat. Cell Biol. 9: 755-764.
Klemba, M. and D.E. Goldberg. (2005). Characterization of plasmepsin V, a membrane-bound aspartic protease homolog in the endoplasmic reticulum of Plasmodium falciparum. Mol Biochem Parasitol 143: 183-191.
Richter, C., T. Tanaka, and R.Y. Yada. (1998). Mechanism of activation of the gastric aspartic proteinases: pepsinogen, progastricsin and prochymosin. Biochem. J. 335(Pt3): 481-490.
Sánchez-Melgar, A., P.J. Izquierdo-Ramírez, C. Griñán-Ferré, M. Pallàs, M. Martín, and J.L. Albasanz. (2022). Neuroprotective Effects of Resveratrol by Modifying Cholesterol Metabolism and Aβ Processing in SAMP8 Mice. Int J Mol Sci 23:.
Steiner, H., M. Than, W. Bode, and C. Haass. (2006). Pore-forming scissors? A first structural glimpse of γ-secretase. Trends Biochem. Sci. 31: 491-493.
Tolia, A., K. Horré, and B. De Strooper. (2008). Transmembrane domain 9 of presenilin determines the dynamic conformation of the catalytic site of γ-secretase. J. Biol. Chem. 283: 19793-19803.
Yan, R., M.J. Bienkowski, M.E. Shuck, H. Miao, M.C. Tory, A.M. Pauley, J.R. Brashier, N.C. Stratman, W.R. Mathews, A.E. Buhl, D.B. Carter, A.G. Tomasselli, L.A. Parodi, R.L. Heinrikson, and M.E. Gurney. (1999). Membrane-anchored aspartyl protease with Alzheimer''s disease β-secretase activity. Nature 402: 533-537.